SNARE complex (Cplx2, Snap25, Stx3, Vamp2)
Organism: Rattus norvegicus
Source: CORUM 5.0

Subunits:
1. Cplx2
2. Snap25
3. Stx3
4. Vamp2